CPX-778
GO-CAM causal activity model. Organism: Saccharomyces cerevisiae S288C.
Gene products: CPX-778

Activities:
1. activity of CPX-778 [direct assay: PMID 15899842]
   occurs in: cytoplasm [PMID 15899842]